Pyruvate metabolism II: acetyl-CoA, acetogenesis from pyruvate

Functional roles, each with the reactions it catalyses.

Aldehyde dehydrogenase (EC 1.2.1.3)
  H2O + NAD + Acetaldehyde => NADH + Acetate + 2 H+ (rxn00506)
  H2O + NAD + 3-Aminopropanal => NADH + 2 H+ + beta-Alanine (rxn00653)
  H2O + NAD + D-Glyceraldehyde => NADH + 2 H+ + Glycerate (rxn01286)
  H2O + NADP + 4-Aminobutanal => NADPH + 2 H+ + GABA (rxn01459)
  H2O + NAD + 4-Aminobutanal => NADH + 2 H+ + GABA (rxn01851)
  H2O + NAD + Imidazole acetaldehyde => NADH + H+ + 4-Imidazoleacetate (rxn02853)
  H2O + NAD + Glyoxalate <=> NADH + 2 H+ + Oxalate (rxn05734)
  H2O + NAD + Aminoacetaldehyde => NADH + Glycine + 2 H+ (rxn05735)
Acetyl-coenzyme A synthetase (EC 6.2.1.1)
  ATP + CoA + Acetate <=> PPi + AMP + Acetyl-CoA (rxn00175)
  ATP + CoA + Propionate <=> ADP + Phosphate + Propionyl-CoA (rxn00669)
  CoA + Propionyladenylate => AMP + H+ + Propionyl-CoA (rxn00675)
  PPi + Propionyladenylate => ATP + H+ + Propionate (rxn00986)
Phosphate acetyltransferase (EC 2.3.1.8)
  Phosphate + Acetyl-CoA <=> CoA + Acetylphosphate (rxn00173)
  Phosphate + Propionyl-CoA <=> CoA + Propionyl phosphate (rxn00670)
Acetate kinase (EC 2.7.2.1)
  ATP + Acetate <=> ADP + Acetylphosphate (rxn00225)
  ATP + Propionate <=> ADP + Propionyl phosphate (rxn00985)
Acetyl-CoA synthetase (ADP-forming) alpha chain (EC 6.2.1.13)
  ATP + CoA + Acetate <=> ADP + Phosphate + Acetyl-CoA (rxn00172)
  ATP + CoA + Propionate <=> ADP + Phosphate + Propionyl-CoA (rxn00669)
Acetyl-CoA synthetase (ADP-forming) beta chain (EC 6.2.1.13)
  ATP + CoA + Acetate <=> ADP + Phosphate + Acetyl-CoA (rxn00172)
  ATP + CoA + Propionate <=> ADP + Phosphate + Propionyl-CoA (rxn00669)
Acylphosphate phosphohydrolase (EC 3.6.1.7), putative
  H2O + Acetylphosphate => Phosphate + Acetate + H+ (rxn00227)
  H2O + 1,3-Bisphospho-D-glycerate => Phosphate + H+ + 3-Phosphoglycerate (rxn01103)
Xylulose-5-phosphate phosphoketolase (EC 4.1.2.9)
  Phosphate + D-Xylulose5-phosphate => H2O + Glyceraldehyde3-phosphate + Acetylphosphate (rxn01187)
Dihydrolipoamide dehydrogenase of pyruvate dehydrogenase complex (EC 1.8.1.4)
  NAD + Dihydrolipoamide <=> NADH + H+ + Lipoamide (rxn01241)
Pyruvate dehydrogenase E1 component (EC 1.2.4.1)
  CO2 + 2-Hydroxyethyl-ThPP <=> Pyruvate + TPP + H+ (rxn00011)
  Lipoamide + 2-Hydroxyethyl-ThPP <=> TPP + S-Acetyldihydrolipoamide (rxn02342)
Pyruvate dehydrogenase E1 component alpha subunit (EC 1.2.4.1)
  CO2 + 2-Hydroxyethyl-ThPP <=> Pyruvate + TPP + H+ (rxn00011)
  Lipoamide + 2-Hydroxyethyl-ThPP <=> TPP + S-Acetyldihydrolipoamide (rxn02342)
Pyruvate dehydrogenase E1 component beta subunit (EC 1.2.4.1)
  CO2 + 2-Hydroxyethyl-ThPP <=> Pyruvate + TPP + H+ (rxn00011)
  Lipoamide + 2-Hydroxyethyl-ThPP <=> TPP + S-Acetyldihydrolipoamide (rxn02342)
Pyruvate decarboxylase (EC 4.1.1.1)
  CO2 + 2-Hydroxyethyl-ThPP <=> Pyruvate + TPP + H+ (rxn00011)
  Pyruvate + H+ => CO2 + Acetaldehyde (rxn00168)
  TPP + Acetaldehyde <=> 2-Hydroxyethyl-ThPP (rxn00544)
Pyruvate oxidase (EC 1.2.3.3)
  O2 + Phosphate + Pyruvate + H+ => CO2 + H2O2 + Acetylphosphate (rxn00152)
Acetaldehyde dehydrogenase (EC 1.2.1.10)
  NAD + CoA + Acetaldehyde <=> NADH + Acetyl-CoA + H+ (rxn00171)
Dihydrolipoamide acetyltransferase component of pyruvate dehydrogenase complex (EC 2.3.1.12)
  Acetyl-CoA + Dihydrolipoamide <=> CoA + S-Acetyldihydrolipoamide (rxn01871)
Pyruvate oxidase [ubiquinone, cytochrome] (EC 1.2.2.2)
  H2O + Pyruvate + Ubiquinone-8 => CO2 + Acetate + Ubiquinol-8 (rxn09167)

Class: Carbohydrates > Central carbohydrate metabolism